Equation: N(alpha)-formyl-L-methionine + H2O = formate + L-methionine
Left side:
- N(alpha)-formyl-L-methionine [N-formyl-L-methioninate]: CHEBI:57809; formula C6H10NO3S, charge -1; SMILES CSCC[C@H](NC=O)C(=O)[O-]
- H2O [water]: CHEBI:15377; formula H2O, charge 0; SMILES O
Right side:
- formate: CHEBI:15740; formula CHO2, charge -1; SMILES O=C[O-]
- L-methionine [L-methionine zwitterion]: CHEBI:57844; formula C5H11NO2S, charge 0; SMILES CSCC[C@H]([NH3+])C(=O)[O-]
Reaction SMILES (left to right): [H]C(=O)N[C@@H](CCSC)C(=O)[O-].[H]O[H]>>[H]C(=O)[O-].CSCC[C@H]([NH3+])C(=O)[O-]
Status: approved, chemically balanced.
Specific form of: an N-acyl-L-amino acid + H2O = an L-alpha-amino acid + a carboxylate (RHEA:15565)

Enzymes curated in Swiss-Prot (6 proteins, 6 organisms):
- Rattus norvegicus (Rat): Acy1a (Q6AYS7; physiological direction left-to-right; experimental; PMID:15938642)
- Rhizobium meliloti (Ensifer meliloti) (Sinorhizobium meliloti): hyuC (Q6DTN4; physiological direction left-to-right; experimental; PMID:16254442)
- Homo sapiens (Human): ACY1 (Q03154; physiological direction left-to-right; by similarity)
- Mus musculus (Mouse): Acy1 (Q99JW2; physiological direction left-to-right; by similarity)
- Pongo abelii (Sumatran orangutan) (Pongo pygmaeus abelii): ACY1 (Q5RFB0; physiological direction left-to-right; by similarity)
- Sus scrofa (Pig): ACY1 (P37111; physiological direction left-to-right; by similarity)

Literature: PMID:5767026, PMID:16254442, PMID:15938642

Enzyme classification: EC 3.5.1.31, formylmethionine deformylase
Gene Ontology function: GO:0008463 formylmethionine deformylase activity
Cross-references: MetaCyc FORMYLMETHIONINE-DEFORMYLASE-RXN; KEGG R00653
Rhea entry RHEA:17781.
